2-deoxy-D-ribose 1-phosphate degradation in Haemophilus ducreyi (strain 35000HP / ATCC 700724)

Class: Carbohydrate degradation

Sub-pathway: D-glyceraldehyde 3-phosphate and acetaldehyde from 2-deoxy-alpha-D-ribose 1-phosphate
Step 2 of 2: Deoxyribose-phosphate aldolase, gene deoC (HD_0888), UniProt Q7VMS9, EC 4.1.2.4
  2-deoxy-D-ribose 5-phosphate = D-glyceraldehyde 3-phosphate + acetaldehyde [RHEA:12821]
  Location: Cytoplasm
  Evidence for the pathway: by sequence model
